MNXR119053: 3,4-Dihydroxy-L-phenylalanine ammonia-lyase

Reaction: (E)-caffeate + NH4(+) = L-dopa
Mass and charge balanced.
Compounds:
- (E)-caffeate (MNXM1370997; chebi:57770), C9H7O4, charge -1, SMILES O=C([O-])/C=C/C1=CC(O)=C(O)C=C1
- NH4(+) (MNXM729302; chebi:28938), H4N, charge 1, SMILES [H][N+]([H])([H])[H]
- L-dopa (MNXM279; chebi:57504), C9H11NO4, charge 0, SMILES [NH3+][C@@H](CC1=CC=C(O)C(O)=C1)C(=O)[O-]
EC numbers: 4.3.1.11 (Deleted entry); 4.3.1.23 (tyrosine ammonia-lyase); 4.3.1.25 (phenylalanine/tyrosine ammonia-lyase)

The same reaction in each source database:
- MetaCyc RXN-14987: L-dopa => trans-caffeate + ammonium
- Rhea 12520: L-dopa = (E)-caffeate + NH4(+)
- ModelSEED rxn01498 (3,4-Dihydroxy-L-phenylalanine ammonia-lyase): L-Dopa = NH3 + Caffeate
- ModelSEED rxn45129: L-Dopa = Caffeate + NH4+
